ACSM3: pathway-derived functional interactions
Reactome functional interaction network. Organism: Homo sapiens.

ACSM3 is acted on by [expression control] HNF4A, HOXA9.